Pathway figure: Proposed common pathways of the SRF/AR interactome and the key proteins identified by APMS and bioinformatics
Paper: Identification of druggable targets from the interactome of the Androgen Receptor and Serum Response Factor pathways in prostate cancer. Haleema Azam, et al. PLoS One. 2024;19(12). PMC11642960, F6
Candidate Homo sapiens genes, from OCR of the figure and alias matching: SRF, AR, RAN, PELP1, TUBB4B, TUBB4A
